mesoridazine
Type: synthetic organic, approved drug

Targets:
5-HT1A receptor [HTR1A] (antagonist; pKi 7.0; human; PMID 15357957)
5-HT2A receptor [HTR2A] (antagonist; pKi 7.3; human; PMID 15357957)
5-HT2C receptor [HTR2C] (antagonist; pKi 6.4; human; PMID 15357957)
D1 receptor [DRD1] (antagonist; pKi 7.0; human; PMID 15357957)
D2 receptor [DRD2] (antagonist; pKi 8.7; human; PMID 15357957)
D3 receptor [DRD3] (antagonist; pKi 7.6; human; PMID 15357957)